Pathway: fatty acid biosynthesis
Organism: Shewanella putrefaciens (strain CN-32 / ATCC BAA-453)

Class: Lipid metabolism

Member: 3-hydroxydecanoyl-[acyl-carrier-protein] dehydratase, gene fabA (Sputcn32_1637), UniProt A4Y5X9, EC 4.2.1.59, 5.3.3.14
  a (3R)-hydroxyacyl-[ACP] = a (2E)-enoyl-[ACP] + H2O [RHEA:13097]
  (3R)-hydroxydecanoyl-[ACP] = (2E)-decenoyl-[ACP] + H2O [RHEA:41860]
  (2E)-decenoyl-[ACP] = (3Z)-decenoyl-[ACP] [RHEA:23568]
  Location: Cytoplasm
  Evidence for the pathway: by sequence model
Member: Enoyl-[acyl-carrier-protein] reductase [NADH], gene fabV (Sputcn32_1495), UniProt A4Y5I7, EC 1.3.1.9
  a 2,3-saturated acyl-[ACP] + NAD(+) = a (2E)-enoyl-[ACP] + NADH + H(+) [RHEA:10240]
  Function: Involved in the final reduction of the elongation cycle of fatty acid synthesis (FAS II). Catalyzes the reduction of a carbon-carbon double bond in an enoyl moiety that is covalently linked to an acyl carrier protein (ACP).
  Evidence for the pathway: by sequence model
